MNXR120104: reaction in the MetaNetX namespace

Reaction: 4-hydroxybenzoate 1-phenylethylidene + H2O = acetophenone hydrazone + 4-hydroxybenzoate + H(+)
Mass and charge balanced.
Compounds:
- 4-hydroxybenzoate 1-phenylethylidene (MNXM148659; metacycM:CPD-17674), C15H14N2O2, charge 0, SMILES C/C(=N\NC(=O)C1=CC=C(O)C=C1)C1=CC=CC=C1
- H2O (WATER; mnx:WATER), H2O, charge 0, SMILES [H]O[H]
- acetophenone hydrazone (MNXM148855; metacycM:CPD-17675), C8H10N2, charge 0, SMILES C/C(=N\N)C1=CC=CC=C1
- 4-hydroxybenzoate (MNXM164; chebi:17879), C7H5O3, charge -1, SMILES O=C([O-])C1=CC=C(O)C=C1
- H(+) (MNXM1; mnx:PROTON), H, charge 1, SMILES [H+]
EC numbers: 3.5.99

The same reaction in each source database:
- MetaCyc RXN-16459: 4-hydroxybenzoate 1-phenylethylidene + H2O => 4-hydroxybenzoate + acetophenone hydrazone + H+
- ModelSEED rxn48002: H2O + 4-hydroxybenzoate 1-phenylethylidene = H+ + 4-Hydroxybenzoate + acetophenone hydrazone
